Pathway figure: Gluconeogenesis pathway in glucose deprived lung cancer cells
Paper: The Metabolic Landscape of Lung Cancer: New Insights in a Disturbed Glucose Metabolism. Karolien Vanhove, et al. Front Oncol. 2019;9:1215. PMC6873590, F2
Text mining of the figure suggests these Mus musculus genes: Gapdh, pc, mct1

Caption: Gluconeogenesis pathway in glucose deprived lung cancer cells. α-KG, α-ketoglutarate; ALDO, aldolase; ASCT2, alanine-serine-cysteine-transporter 2; DHAP, dihydroxyacetone phosphate; ENO, enolase; FBP, fructose bisphosphatase; GAPDH, glyceraldehyde-3-phosphate dehydrogenase; LDH, lactate dehydrogenase; MCT1, monocarboxylate transporter 1; PC, pyruvate carboxylase; PEPCK2, phosphoenolpyruvate carboxykinase 2; PGM, phosphoglycerate mutase; PGI, phosphoglucoisomerase; PGK, phosphoglycerate kinase; PPP, pentose phosphate pathway; TPI, triose phosphate isomerase. Gluconeogenesis pathway (purple), lactic carbon (green arrows), glutaminolytic carbon (blue arrows).
